Caption: Previous work has established that inhibition of HMGCR with a statin drug significantly reduces eosinophilic airway inflammation and AHR in experimental allergic asthma. To further elucidate the role of the FTase arm of the MA pathway in mediating type 2/Th2 inflammation, we utilized FTI-277 to inhibit FTase enzyme activity. GGTase and squalene synthase are the alternate arms of the MA pathway but were not assessed in this study. The chemical structure of the FTase inhibitor FTI-277 (a Ras CaaX motif peptidomimetic) is shown in the inset.
Paper: Farnesyltransferase Inhibition Exacerbates Eosinophilic Inflammation and Airway Hyperreactivity in Mice with Experimental Asthma: The Complex Roles of Ras GTPase and Farnesylpyrophosphate in Type-2 Allergic Inflammation. Jennifer M. Bratt, et al. J Immunol. ;200(11):3840-3856. PMC5964018, F1
Pathway figure: Farnesyltransferase Inhibition Exacerbates Eosinophilic Inflammation and Airway Hyperreactivity in Mice with Experimental Asthma: The Complex Roles of Ras GTPase and Farnesylpyrophosphate in Type-2 Allergic Inflammation
